MNXR175236: L-lysine:tRNAPyl ligase (AMP-forming)

Reaction: diphosphate + Lysyl-PYL-tRNAs + AMP = L-lysine + ATP + a tRNAPyl
Not balanced or not checked.
Compounds:
- diphosphate (MNXM11; chebi:33019), HO7P2, charge -3, SMILES [H]OP(=O)([O-])OP(=O)([O-])[O-]
- Lysyl-PYL-tRNAs (MNXM531513; seedM:cpd27431), C34H48N13O22P3*, charge -1, SMILES [*]OP(=O)([O-])OC[C@H]1O[C@@H](N2C=CC(N)=NC2=O)[C@H](O)[C@@H]1OP(=O)([O-])OC[C@H]1O[C@@H](N2C=CC(N)=NC2=O)[C@H](O)[C@@H]1OP(=O)([O-])OC[C@H]1O[C@@H](N2C=NC3=C(N)N=CN=C32)[C@H](O)[C@@H]1OC(=O)[C@@H]([NH3+])CCCC[NH3+]
- AMP (MNXM728294; chebi:456215), C10H12N5O7P, charge -2, SMILES NC1=NC=NC2=C1N=CN2[C@@H]1O[C@H](COP(=O)([O-])[O-])[C@@H](O)[C@H]1O
- L-lysine (MNXM1364268; chebi:32551), C6H15N2O2, charge 1, SMILES [NH3+]CCCC[C@H]([NH3+])C(=O)[O-]
- ATP (MNXM3; chebi:30616), C10H12N5O13P3, charge -4, SMILES NC1=NC=NC2=C1N=CN2[C@@H]1O[C@H](COP(=O)([O-])OP(=O)([O-])OP(=O)([O-])[O-])[C@@H](O)[C@H]1O
- a tRNAPyl (MNXM96121; metacycM:PYL-tRNA), C28H34N11O21P3*, charge -3, SMILES [*]OP(=O)([O-])OC[C@H]1O[C@@H](N2C=CC(N)=NC2=O)[C@H](O)[C@@H]1OP(=O)([O-])OC[C@H]1O[C@@H](N2C=CC(N)=NC2=O)[C@H](O)[C@@H]1OP(=O)([O-])OC[C@H]1O[C@@H](N2C=NC3=C(N)N=CN=C32)[C@H](O)[C@@H]1O
EC numbers: 6.1.1.25 (Deleted entry)

The same reaction in each source database:
- ModelSEED rxn18996 (L-lysine:tRNAPyl ligase (AMP-forming); 6.1.1.25-RXN.c; lysine-tRNAPyl ligase): ATP + L-Lysine + PYL-tRNA = PPi + AMP + H+ + Lysyl-PYL-tRNAs
